Data on one enzyme class from the literature (BRENDA) (part 2 of 3)
Reaction: UDP-N-acetyl-alpha-D-galactosamine + O-(N-acetyl-alpha-neuraminyl)-(2->3)-O-beta-D-galactopyranosyl-(1->4)-beta-D-glucopyranosyl-(1<->1)-ceramide = UDP + O-2-(acetylamino)-2-deoxy-beta-D-galactopyranosyl-(1->4)-O-[N-acetyl-alpha-neuraminyl-(2->3)]-O-beta-D-galactopyranosyl-(1->4)-beta-D-glucopyranosyl-(1<->1)-ceramide

Activators (+):
- promoter DNA methylation plays a crucial role in the regulation of the Sda beta4GalNAcT-II gene and Sda antigen expression; Homo sapiens [Wang 2008]
- cardiolipin; Rattus norvegicus [Senn 1981]
- Detergents (CF-54, Tween 80); Rattus norvegicus [Dicesare 1971]
- Detergents (requirement, solubilized enzyme, e.g. Triton X-100); Rattus norvegicus, Mus musculus [Senn 1981, Hashimoto 1993, Pohlentz 1988a, Klein 1987a, Yusuf 1987]
- Endogen lipid factor; Mus musculus [Hashimoto 1993]
- Heptylthioglucoside activation; Rattus norvegicus [Nagai 1987]
- octylglucoside (activation); Rattus norvegicus [Senn 1981, Yusuf 1987]
- octylglucoside (optimal: 0.8%); Rattus norvegicus [Senn 1981]
- phosphatidylglycerol (activation, detergent-free assay); Rattus norvegicus [Klein 1987a, Yusuf 1987]
- phosphatidylglycerol (stimulates the activity of GM2 synthase without disrupting the vesicular intactness); Rattus norvegicus [Klein 1987b]
- Triton CF-54; Rattus norvegicus [Dicesare 1971]
- Triton X-100; Rattus norvegicus, Mus musculus [Senn 1981, Hashimoto 1993, Pohlentz 1988a, Klein 1987a, Yusuf 1987, Pohlentz 1988b]
- Tween 80; Rattus norvegicus [Dicesare 1971]

Inhibitors (-):
- no inhibition by ganglioside GQ1b; Rattus norvegicus [Pohlentz 1988b]
- adenosine-5'-[alpha,beta-methylene]triphosphate; Rattus norvegicus [Senn 1981]
- Chelex-100; Rattus norvegicus [Yanagisawa 1987]
- CMP; Rattus norvegicus [Senn 1981]
- EDTA; Rattus norvegicus [Yanagisawa 1987]
- ganglioside GD1a; Rattus norvegicus [Yusuf 1987]
- ganglioside GD3 (competitive inhibition of GM2 synthesis); Rattus norvegicus [Pohlentz 1988b]
- ganglioside GM1; Rattus norvegicus [Yusuf 1987]
- ganglioside GM2; Rattus norvegicus [Yusuf 1987]
- ganglioside GM3 (competitive inhibition of GD2 synthesis); Rattus norvegicus [Pohlentz 1988b]
- ganglioside GQ1b (not in detergent-solubilized enzyme assays, kinetics); Rattus norvegicus [Yusuf 1987]
- ganglioside GT1b; Rattus norvegicus [Yusuf 1987]
- GD3 (GM3 as substrate); Rattus norvegicus [Pohlentz 1988a]
- GM3 (GD3 as substrate); Rattus norvegicus [Pohlentz 1988a]
- IMP; Rattus norvegicus [Senn 1981]
- UDPgalactose; Rattus norvegicus [Yanagisawa 1987]

Ki:
- 0.066 mM for ganglioside GD3 (inhibition of GM2 synthesis, pH 7.35, 37°C); Rattus norvegicus [Pohlentz 1988b]
- 0.12 mM for ganglioside GM3 (inhibition of GD2 synthesis, pH 7.35, 37°C); Rattus norvegicus [Pohlentz 1988b]

KM:
- assay method; Mus musculus [Wendeler 2003]
- kinetic study; Rattus norvegicus [Pohlentz 1988a]
- 0.007 mM for UDP-N-acetyl-D-galactosamine; Mus musculus [Hashimoto 1993]
- 0.0166 mM for GM3; Rattus norvegicus [Dicesare 1971]
- 0.017 mM for UDP-N-acetyl-D-galactosamine; Rattus norvegicus [Yanagisawa 1987]
- 0.027 mM for GD3(N-glycolylneuraminic acid)-ganglioside; Mus musculus [Hashimoto 1993]
- 0.035 mM for UDP-N-acetyl-D-galactosamine; Rattus norvegicus [Senn 1981]
- 0.057 mM for UDP-N-acetyl-D-galactosamine; Rattus norvegicus [Dicesare 1971]
- 0.097 mM for UDP-GalNAc (pH 7.3, 37°C, soluble domain); Mus musculus [Wendeler 2003]
- 0.1 mM for GM3; Rattus norvegicus [Senn 1981]
- 0.152 mM for ganglioside GD3 (pH 7.35, 37°C); Rattus norvegicus [Pohlentz 1988b]
- 0.16 mM for GM3(N-glycolylneuraminic acid); Mus musculus [Hashimoto 1993]
- 0.19 mM for UDP-GalNAc (pH 7.3, 37°C, membrane-bound complete enzyme); Mus musculus [Wendeler 2003]
- 0.35 mM for GD3(N-acetylneuraminic acid); Mus musculus [Hashimoto 1993]
- 0.38 mM for p-nitrophenyl-GlcNAc (pH 7.0, 37°C); Trichoplusia ni [Vadaie 2004]
- 0.385 mM for ganglioside GM3 (pH 7.35, 37°C); Rattus norvegicus [Pohlentz 1988b]
- 1.64 mM for UDP-N-acetylgalactosamine (pH 7.0, 37°C); Trichoplusia ni [Vadaie 2004]

Specific activity:
- 0.000149 µmol/min/mg; Rattus norvegicus [Yanagisawa 1987]
- 0.0004-0.0005 µmol/min/mg; Rattus norvegicus [Senn 1981]
- 3.6 µmol/min/mg; Mus musculus [Hashimoto 1993]
- 4566 µmol/min/mg (pH 7.3, 37°C, membrane-bound complete enzyme); Mus musculus [Wendeler 2003]
- 53.3 µmol/min/mg (pH 7.3, 37°C, soluble domain); Mus musculus [Wendeler 2003]

Function:
- UVB-irradiation of keratinocytes induces melanoma-associated ganglioside GM2/GD2 synthase gene in melanocytes via secretion of tumor necrosis factor alpha and interleukin 6; Homo sapiens [Miyata 2014]
- malfunction (GM3 synthase/GM2 synthase double knock out cells evidence significantly impaired tumor growth in syngeneic immunocompetent mice); Mus musculus [Liu 2010]
- malfunction (alpha-L-iduronidase knockout mutant, IDUA KO, mice show reduced expression of GD3 and GM2/GD2 synthases and neuraminidase1 in cerebellum, and a decrease in GM2/GD2 synthase and neuraminidase 1 in the hippocampus. The observed ganglioside changes result from a combined effect of glycosaminoglycans on ganglioside biosynthesis and degradation. C57Bl/6 knockout mice deficient for alpha-L-iduronidase (IDUA-KO) represent a murine model for human mucopolysaccharidosis type I, MPS I, an autosomal recessive disease caused by a genetic defect that codifies a lysosomal hydrolase, alpha-L-iduronidase, IDUA, EC. 3.2.1.76); Mus musculus [Kreutz 2013]
- malfunction (genes of complement components (C1qalpha, C1qbeta, C1qgamma, C4 and C3aR) are up-regulated in the cerebellum of mice with combined knockout of GM2/GD2 synthase and GD3 synthase); Mus musculus [Ohmi 2009]
- malfunction (in animals lacking either GM2/GD2 or GM3 synthase, tissue cholesterol concentrations and synthesis rates are normal in nearly all organs, and whole-animal sterol pools and turnover also are not different from control animals. Mice lacking both synthases, however, have small elevations in cholesterol concentrations in several organs, and the whole-animal cholesterol pool is marginally elevated. When either the GM2/GD2 or GM3 synthase activity is deleted in mice lacking Niemann-Pick type C function, the clinical phenotype is not changed, but lifespan is shortened.); Mus musculus [Li 2008]
- malfunction (mutations in gene B4GALNT1 are the cause of an unusual neurodegenerative phenotype, most commonly classified as a complex form of hereditary spastic paraplegia, present in families from Kuwait, Italy and the Old Order Amish. Biochemical profiling of glycosphingolipid biosynthesis confirms a lack of GM2 in affected subjects in association with a predictable increase in levels of its precursor, GM3. In the absence of functional GM2 synthase in the patient cells, there will be a lack of downstream glycosphingolipids as substrates for sialyltransferase, ST3GALII, and this may be the cause of the ectopic sialylation of Gb3); Homo sapiens [Harlalka 2013]
- metabolism (the enzyme catalyzes the second step in complex ganglioside biosynthesis); Homo sapiens [Harlalka 2013]
- metabolism (the enzyme is part of the biosynthetic pathway of glycosphingolipids, overview); Homo sapiens [Miyata 2014]
- metabolism (the enzyme is responsible for the biosynthesis of GM2 and GD2 gangliosides, biosynthesis and degradation pathways of a- and b-series gangliosides, overview); Mus musculus [Kreutz 2013]
- physiological function (GM2 synthase is a GalNAc transferase responsible for synthesizing GM2, GA2 and GD2. GM2 ganglioside is a sialylated glycosphingolipid that is synthesized in the Golgi apparatus as part of a complex biosynthetic pathway); Homo sapiens [Harlalka 2013]
- physiological function (GM3 synthase overexpression results in reduced cell motility accompanied by reduced levels of the epithelial-mesenchymal transition marker alpha smooth muscle actin and in caveolin-1 upregulation in human ovarian carcinoma cells); Homo sapiens [Prinetti 2010]

Expression:
- tumor necrosis factor alpha and interleukin 6 do not affect the enzyme expression in in melanocytes; Homo sapiens [Miyata 2014]
- down-regulated (enzyme expression levels are reduced after UVB irradiation in SK-MEL-28 melanoma cells); Homo sapiens [Miyata 2014]
- up-regulated (GM2/GD2 synthase expression is slightly increased in UVB-irradiated melanocytes, except for SK-MEL-28 cells); Homo sapiens [Miyata 2014]
- up-regulated (the transcriptional activity of GM3 synthase induced by valproic acid (2.4fold by 1 mM) in ARPE-19 cells is inhibited by SP600125. ATF2 binding to the CREB/ATF binding site at -143 is essential for transcriptional activation of the enzyme in valproic acid-induced ARPE-19 cells); Homo sapiens [Song 2011]

Localisation:
- Golgi apparatus; Rattus norvegicus, Mus musculus, Homo sapiens, Cricetulus griseus, Trichoplusia ni [Senn 1981, Hashimoto 1993, Pohlentz 1988a, Jaskiewicz 1996, Furukawa 2002, Klein 1987a, Yusuf 1987, Giraudo 2003, Vadaie 2004, Harlalka 2013, Klein 1987b]
- Golgi apparatus (dimerization occurs in the ER); Homo sapiens [Zhu 1997]
- Golgi apparatus (functionally coupled to GD3 synthase); Homo sapiens [Daniotti 2000]
- Golgi vesicle; Rattus norvegicus [Pohlentz 1988b]
- membrane; Mus musculus [Wendeler 2003]
- membrane mitochondria-associated membrane, i.e. a membrane bridge between the endoplasmic reticulum and mitochondria; Rattus norvegicus [Ardail 2003]
- microsome; Rattus norvegicus [Dicesare 1971]
- mitochondrion; Rattus norvegicus [Dicesare 1971]

Source tissue:
- ganglioside profile analyses in brain tissues, overview. Tissue dependent ganglioside alteration in IDUA KO mice with a total ganglioside increase in cortex and cerebellum, and a selective presence of GM3, GM2 and GD3 gangliosides in the hippocampus and hypothalamus. Evaluation of gene expression of ganglioside synthesis (GM3, GD3 and GM2/GD2 synthases) and degradation of (neuraminidase1) enzymes in the cerebellum and hippocampus by RT-sq-PCR. Percentage distribution of gangliosides in wild-type and IDUA knockout mice, overview; Mus musculus [Kreutz 2013]
- not expressed on foreskin fibroblasts; Homo sapiens [Martinez 2007]
- A-2780 cell; Homo sapiens [Prinetti 2010]
- adipose tissue; Homo sapiens [Martinez 2007]
- ARPE-19 cell; Homo sapiens [Song 2011]
- astrocyte; Mus musculus [Furukawa 2008]
- bone marrow; Homo sapiens [Martinez 2007]
- brain; Rattus norvegicus, Homo sapiens [Scheideler 1986, Dicesare 1971, Nagai 1987, Harlalka 2013]
- brain (adult and fetal); Homo sapiens [Gotoh 2004]
- brain (embryonic, postnatal, and adult brains); Mus musculus [Suzuki 2011]
- CHO-K1 cell; Cricetulus griseus [Giraudo 2003]
- colonic cancer cell; Homo sapiens [Wang 2008]
- fibroblast; Homo sapiens [Harlalka 2013]
- gastric cancer cell; Homo sapiens [Wang 2008]
- gastric mucosa; Homo sapiens [Wang 2008]
- Hep-G2 cell; Homo sapiens [Ootsuka 2008]
- hippocampus; Mus musculus [Kreutz 2013]
- hypothalamus; Mus musculus [Kreutz 2013]
- IMR-32 cell; Homo sapiens [Ootsuka 2008]
- JURKAT cell; Homo sapiens [Ootsuka 2008]
- KATO-III cell; Homo sapiens [Wang 2008]
- kidney (fetal); Homo sapiens [Gotoh 2004]
- larva; Drosophila melanogaster [Haines 2007]
- larva (third instar larvae); Drosophila melanogaster [Sasaki 2007]
- liver; Rattus norvegicus, Mus musculus [Senn 1981, Hashimoto 1993, Pohlentz 1988a, Yanagisawa 1987, Klein 1987a, Yusuf 1987, Ardail 2003, Klein 1987b, Pohlentz 1988b]
- lung (fetal); Homo sapiens [Gotoh 2004]
- MCF-7 cell; Homo sapiens [Ootsuka 2008]
- MEF cell; Mus musculus [Liu 2010]
- melanocyte; Homo sapiens [Miyata 2014]
- melanoma cell (high expression level); Homo sapiens [Miyata 2014]
- melanoma cell line; Homo sapiens [Nagata 1992]
- mesenchymal stromal cell; Homo sapiens [Martinez 2007]
- MeWo cell; Homo sapiens [Miyata 2014]
- MSC cell; Homo sapiens [Martinez 2007]
- muscle; Drosophila melanogaster [Haines 2007]
- NB-39 cell; Homo sapiens [Ootsuka 2008]
- NCI-H187 cell; Homo sapiens [Chen 2010]
- NCI-H196 cell; Homo sapiens [Chen 2010]
- NCI-H345 cell; Homo sapiens [Chen 2010]
- NCI-H524 cell; Homo sapiens [Chen 2010]
- NCI-H69 cell; Homo sapiens [Chen 2010]
- NCI-H82 cell; Homo sapiens [Chen 2010]
- NCR-EW2 cell; Homo sapiens [Ootsuka 2008]
- neuroblastoma cell; Homo sapiens [Chen 2010]
- neuroblastoma cell line; Homo sapiens [Nagata 1992]
- neuroepithelial cell; Mus musculus [Suzuki 2011]
- neuron; Drosophila melanogaster, Homo sapiens [Haines 2007, Harlalka 2013]
- NMB-7 cell; Homo sapiens [Chen 2010]
- ovary; Cricetulus griseus, Homo sapiens [Li 2000, Gotoh 2004]
- ovary cancer cell; Homo sapiens [Prinetti 2010]
- retinal pigment epithelial cell; Homo sapiens [Song 2011]
- SCMC-ES1 cell; Homo sapiens [Ootsuka 2008]
- SK-MEL-23 cell; Homo sapiens [Miyata 2014]
- SK-MEL-28 cell; Homo sapiens [Miyata 2014]
- SK-MEL-37 cell; Homo sapiens [Miyata 2014]
- SK-N-SH cell; Homo sapiens [Ootsuka 2008]
- SK-RC-26B cell; Homo sapiens [Ootsuka 2008]
- small cell lung carcinoma cell; Homo sapiens [Chen 2010]
- T-lymphocyte; Homo sapiens [Ootsuka 2008]

Post-translational modification:
- protein has 3 potential N-gylcosylation sites and a DXH-sequence; Homo sapiens [Gotoh 2004]
- glycoprotein (3 N-glycosylation sites at 79,179, 274); Homo sapiens [Furukawa 2002]
- glycoprotein (all 3 glycosylation sites occupied by glycans, elimination of one or several sites leads to decrease in activity up to 90%); Homo sapiens [Zhu 1997]
- palmitoylation (beta4GalNAcT-I is S-acylated at conserved cysteine residues located close to the cytoplasmic border of the trans-membrane domains, and palmitoylation takes place in the endoplasmic reticulum. Cysteine residues that are the target of S-acylation on beta4GalNAcT-I are involved in the formation of homodimers through disulfide bonds); Mus musculus [Chumpen Ramirez 2017]

Variants:
- 3 different epitope-tagged forms of enzyme, enzyme is homodimer and has disulfide bonds, is localized to Golgi; Homo sapiens [Jaskiewicz 1996]
- beta4GalNAcTA null mutant larvae show frequent backward crawling, reductions in nerve terminal bouton number, decreased spontaneous transmitter release frequency, and short, wide, hypercontracted muscles with low calcium content, indicating a role for this enzyme in the neuromuscular system; Drosophila melanogaster [Haines 2007]
- comparisons of relative expressions of ganglioside metabolism genes in wild-type and IDUA knockout mice, overview; Mus musculus [Kreutz 2013]
- elimination of one or several glycosylation sites leads to decrease in activity up to 90%; Homo sapiens [Zhu 1997]
- enzyme activity in beta4GalNAcT RNAi flies is reduced; Drosophila melanogaster [Sasaki 2007]
- fusion protein with green, red or yellow fluorescent protein, localization to ER and Golgi, probably forms complex with sialyl-transferase II; Mus musculus [Bieberich 2002]
- isoform betaGalNAcTA null mutants are viable and fertile, but display behavioral phenotypes suggesting roles of enzyme in neuronal and/or muscle function. Isoform betaGalNAcTB null mutants are viable and show no evident morphological or behavioral phenotype. Double mutants display only the phenotypes associated with mutation of betaGalNAcTA; Drosophila melanogaster [Haines 2005]
- overexpression of gene leads to shift of ganglioside components from b-series to a-series; Mus musculus [Furukawa 2002]
- site directed mutations in several Cys residues reveal that enzyme is homodimer with antiparallel orientation of catalytic domains and intersubunit disulfide bonds; Cricetulus griseus [Li 2000]
- additional information; Homo sapiens [Haraguchi 1995]
- C9A (acylatable cysteine residue, which is critical for homodimerisation); Mus musculus [Chumpen Ramirez 2017]
- D356A/D356N (variation of DXD motif, activity almost completely lost); Homo sapiens [Li 2001]
- D356E (variation of DXD motif, weak activity); Homo sapiens [Li 2001]
- D356N/D357N/D358N (variation of DXD motif, activity almost completely lost, no alteration in nucleotide binding); Homo sapiens [Li 2001]
- D357N (variation of DXD motif, weak activity); Homo sapiens [Li 2001]
- D358A/D358N (variation of DXD motif, activity almost completely lost); Homo sapiens [Li 2001]
- I285Y (site-directed mutagenesis, mutation of the residue to the human analogue results in change of substrate specificity from a beta4GalNAc-T1 to a beta4Gal-T1 by reducing its N-acetylgalactosaminyltransferase activity by nearly 1000fold, fold, while enhancing its galactosyltransferase activity by 80fold, overview); Drosophila melanogaster [Ramakrishnan 2007]
- V352A (167% of wild type activity); Homo sapiens [Li 2001]
- W354A (24% of wild type activity); Homo sapiens [Li 2001]
- Y285I (site-directed mutagenesis, mutation of the residue to the Drosophila melanogaster analogue results in change of substrate specificity from a beta4Gal-T1 to a beta4GalNAc-T1, overview); Homo sapiens [Ramakrishnan 2007]

Subunits:
- dimer formation occurs in ER, strategy to test for dimerization of Golgi membrane proteins; Homo sapiens [Zhu 1997]
- enzyme is functionally coupled to GD3 synthase; Homo sapiens [Daniotti 2000]
- enzyme is homodimer with antiparallel orientation of catalytic domains and intersubunit disulfide bonds; Cricetulus griseus [Li 2000]
- forms an in vivo complex with UDP-Gal:GA2/GM2/GD2/GT2 galactosyltransferase, complex assembles in the endoplasmic reticulum; Cricetulus griseus [Giraudo 2003]
- probably enzyme complex with sialyltransferase II; Mus musculus [Bieberich 2002]
- type II transmembrane protein; Homo sapiens [Gotoh 2004]
- dimer (2 * 60000, SDS-PAGE); Mus musculus [Wendeler 2003]
- dimer (2 * 64000, SDS-PAGE); Rattus norvegicus [Yanagisawa 1987]
- dimer (2 * 65000, SDS-PAGE); Mus musculus [Hashimoto 1993]

Molecular weight:
- 120000 Da (PAGE); Mus musculus [Wendeler 2003]
- 120000 Da (gel filtration); Rattus norvegicus [Yanagisawa 1987]
- 60000 Da (2 * 60000, SDS-PAGE); Mus musculus [Wendeler 2003]
- 64000 Da (2 * 64000, SDS-PAGE); Rattus norvegicus [Yanagisawa 1987]
- 65000 Da (2 * 65000, SDS-PAGE); Mus musculus [Hashimoto 1993]

pH optimum:
- 6.7-6.9; Rattus norvegicus [Yanagisawa 1987]
- 6.8-7.2; Rattus norvegicus [Dicesare 1971]
- 7.2; Rattus norvegicus [Senn 1981]
- 7.2-7.4 (assay at); Drosophila melanogaster [Sasaki 2007]
- 7.35 (assay at); Rattus norvegicus [Klein 1987b, Pohlentz 1988b]
- 7.5-7.9; Mus musculus [Hashimoto 1993]

Temperature optimum:
- 25 °C (assay at); Drosophila melanogaster [Sasaki 2007]
- 37 °C (assay at); Rattus norvegicus, Mus musculus [Dicesare 1971, Hashimoto 1993, Pohlentz 1988a, Klein 1987a, Yusuf 1987, Klein 1987b, Pohlentz 1988b]

Stability:
- detergents stabilize; Rattus norvegicus [Yanagisawa 1987]
- glycerol, 20% v/v, stabilizes; Mus musculus [Hashimoto 1993]

Storage:
- -70°C, 3 months, crude; Mus musculus [Hashimoto 1993]
- -80°C, several months, crude Triton X-100 extract; Rattus norvegicus [Nagai 1987]
- -80°C, stable in 20% v/v glycerol, 1% v/v Triton X-100; Rattus norvegicus [Yanagisawa 1987]
- 4°C, purified enzyme, at least 6 days in 20% v/v glycerol, 1% w/v heptylthioglucoside, 1 M sucrose, 0.2 M NaCl and 1 mM EDTA in 0.03 M cacodylate buffer, pH 6.9; Mus musculus [Hashimoto 1993]

Cloning:
- enzyme expression analysis in larvae, expression of the FLAG-tagged catalytic domain, comprisisng residues 62403, in the Spodoptera frugiperda Sf21 cell baculovirus expression system; Drosophila melanogaster [Sasaki 2007]
- expression in CHO-K1 and HEK-293FT cell; Mus musculus [Chumpen Ramirez 2017]
- expression in Escherichia coli strain AD202; Campylobacter jejuni [Jacques 2006]
- gene B4GALNT1, genotyping and linkage analysis; Homo sapiens [Harlalka 2013]
- gene B4GALNT1, quantitative enzyme expression analysis, mRNA expressions of glycosyltransferases by qRT-PCR in melanocytes and melanoma lines, overview; Homo sapiens [Miyata 2014]
- gene B4GALNT1, semi-quantitative PCR enzyme expression analysis in brain tissues in wild-type and IDUA knockout mice; Mus musculus [Kreutz 2013]

Purification:
- recombinant FLAG-tagged catalytic domain from Spodoptera frugiperda Sf21 cells by anti-FLAG M1 affinity chromatography; Drosophila melanogaster [Sasaki 2007]
- Triton X-100 solubilized, affinity chromatography on GM3-acid Sepharose; Rattus norvegicus [Yanagisawa 1987]

Application:
- medicine (GD2 synthase is a surface marker for the identification of mesenchymal stromal cells); Homo sapiens [Martinez 2007]
- medicine (GD2/GM2 synthase mRNA is not a reliable biomarker for small cell lung cancer); Homo sapiens [Chen 2010]
- synthesis (expression of enzyme both as complete membrane-bound enzyme and as a soluble form in the baculovirus insect cell expression system); Mus musculus [Wendeler 2003]
- synthesis (stable expression of enzyme in CHO-Lec8 cells, production of complex-type N-glycans quantitatively bearing LacdiNAc-structures on their antennae and containing repeating LacdiNAc-structures); Caenorhabditis elegans [Kawar 2005]
- synthesis (the immobilized enzyme might be useful in chemoenzymatical ceramide glycoconjugate synthesis); Campylobacter jejuni [Jacques 2006]

Enzyme: EC 2.4.1.92: (N-acetylneuraminyl)-galactosylglucosylceramide N-acetylgalactosaminyltransferase.

References:
[Scheideler 1986] Scheideler, M.A.; Dawson, G. Direct demonstration of the activation of UDP-N-acetylgalactosamine: [GM3]N-acetylgalactosaminyltransferase by cyclic AMP (1986), J. Neurochem., 46, 1639-1643.
[Dicesare 1971] Dicesare, J.L.; Dain, J.A. The enzymic synthesis of ganglioside. IV. UDP-N-acetylgalactosamine: (N-acetylneuraminyl)-galactosylglucosyl ceramide N-acetylgalactosaminyltransferase in rat brain (1971), Biochim. Biophys. Acta, 231, 385-393.
[Senn 1981] Senn, H.J.; Cooper, C.; Warnke, P.C.; Wagner, M.; Decker, K. Ganglioside biosynthesis in rat liver. Characterization of UDP-N-acetylgalactosamine - GM3 acetylgalactosaminyltransferase (1981), Eur. J. Biochem., 120, 59-67.
[Nagata 1992] Nagata, Y.; Yamashiro, S.; Yodoi, J.; Lloyd, K.O.; Shiku, H.; Furukawa, K. Expression cloning of beta 1,4 N-acetylgalactosaminyltransferase cDNAs that determine the expression of GM2 and GD2 gangliosides [published erratum appears in J Biol Chem 1994 Mar 4;269(9):7045] (1992), J. Biol. Chem., 267, 12082-12089.
[Hashimoto 1993] Hashimoto, Y.; Sekine, M.; Iwasaki, K.; Suzuki, A. Purification and characterization of UDP-N-acetylgalactosamine GM3/GD3 N-acetylgalactosaminyltransferase from mouse liver (1993), J. Biol. Chem., 268, 25857-25864.
[Pohlentz 1988a] Pohlentz, G.; Klein, D.; Schwarzmann, G.; Schmitz, D.; Sandhoff, K. Both GA2, GM2, and GD2 synthases and GM1b, GD1a, and GT1b synthases are single enzymes in Golgi vesicles from rat liver (1988), Proc. Natl. Acad. Sci. USA, 85, 7044-7048.
[Nagai 1987] Nagai, K.I.; Ishizuka, I. Biosynthesis of monosulfogangliotriaosylceramide and GM2 by N-acetylgalactosaminyltransferase from rat brain (1987), J. Biochem., 101, 1115-1127.
[Yanagisawa 1987] Yanagisawa, K.; Taniguchi, N.; Makita, A. Purification and properties of GM2 synthase, UDP-N-acetylgalactosamine: GM3 beta-N-acetylgalactosaminyltransferase from rat liver (1987), Biochim. Biophys. Acta, 919, 213-220.
[Bieberich 2002] Bieberich, E.; MacKinnon, S.; Silva, J.; Li, D.D.; Tencomnao, T.; Irwin, L.; Kapitonov, D.; Yu, R.K. Regulation of ganglioside biosynthesis by enzyme complex formation of glycosyltransferases (2002), Biochemistry, 41, 11479-11487.
[Li 2000] Li, J.; Yen, T.Y.; Allende, M.L.; Joshi, R.K.; Cai, J.; Pierce, W.M.; Jaskiewicz, E.; Darling, D.S.; Macher, B.A.; Young, W.W., Jr. Disulfide bonds of GM2 synthase homodimers. Antiparallel orientation of the catalytic domains (2000), J. Biol. Chem., 275, 41476-41486.
[Jaskiewicz 1996] Jaskiewicz, E.; Zhu, G.; Taatjes, D.J.; Darling, D.S.; Zwanzig, G.E., Jr.; Young, W.W., Jr. Cloned beta1,4N-acetylgalactosaminyltransferase: subcellular localization and formation of disulfide bonded species (1996), Glycoconjugate J., 13, 213-223.
[Zhu 1997] Zhu, G.; Jaskiewicz, E.; Bassi, R.; Darling, D.S.; Young, W.W., Jr. beta1,4 N-Acetylgalactosaminyltransferase (GM2/GD2/GA2 synthase) forms homodimers in the endoplasmic reticulum: a strategy to test for dimerization of Golgi membrane proteins (1997), Glycobiology, 7, 987-996.
[Haraguchi 1995] Haraguchi, M.; Yamashiro, S.; Furukawa, K.; Takamiya, K.; Shiku, H.; Furukawa, K. The effects of the site-directed removal of N-glycosylation sites from beta-1,4-N-acetylgalactosaminyltransferase on its function (1995), Biochem. J., 312, 273-280.
[Furukawa 2002] Furukawa, K.; Takamiya, K.; Furukawa, K. beta1,4-N-acetylgalactosaminyltransferase-GM2/GD2 synthase: a key enzyme to control the synthesis of brain-enriched complex gangliosides (2002), Biochim. Biophys. Acta, 1573, 356-362.
[Daniotti 2000] Daniotti, J.L.; Martina, J.A.; Giraudo, C.G.; Zurita, A.R.; Maccioni, H.J.F. GM3 alpha2,8-sialyltransferase (GD3 synthase): protein characterization and sub-Golgi location in CHO-K1 cells (2000), J. Neurochem., 74, 1711-1720.
[Li 2001] Li, J.; Rancour, D.M.; Allende, M.L.; Worth, C.A.; Darling, D.S.; Gilbert, J.B.; Menon, A.K.; Young, W.W., Jr. The DXD motif is required for GM2 synthase activity but is not critical for nucleotide binding (2001), Glycobiology, 11, 217-229.
[Klein 1987a] Klein, D.; Pohlentz, G.; Schwarzmann, G.; Sandhoff, K. Substrate specificity of GM2 and GD3 synthase of Golgi vesicles derived from rat liver (1987), Eur. J. Biochem., 167, 417-424.
[Yusuf 1987] Yusuf, H.K.M.; Schwarzmann, G.; Pohlentz, G.; Sandhoff, K. Oligosialogangliosides inhibit GM2- and GD3-synthesis in isolated Golgi vesicles from rat liver (1987), Biol. Chem. Hoppe-Seyler, 368, 455-462.
[Ardail 2003] Ardail, D.; Popa, I.; Bodennec, J.; Louisot, P.; Schmitt, D.; Portoukalian, J. The mitochondria-associated endoplasmic-reticulum subcompartment (MAM fraction) of rat liver contains highly active sphingolipid-specific glycosyltransferases (2003), Biochem. J., 371, 1013-1019.
[Gotoh 2004] Gotoh, M.; Sato, T.; Kiyohara, K.; Kameyama, A.; Kikuchi, N.; Kwon, Y.D.; Ishizuka, Y.; Iwai, T.; Nakanishi, H.; Narimatsu, H. Molecular cloning and characterization of beta1,4-N-acetylgalactosaminyltransferases IV synthesizing N,N'-diacetyllactosediamine (2004), FEBS Lett., 562, 134-140.
[Haines 2005] Haines, N.; Irvine, K.D. Functional analysis of Drosophila beta1,4-N-acetylgalactosaminyltransferases (2005), Glycobiology, 15, 335-346.
[Giraudo 2003] Giraudo, C.G.; Maccioni, H.J.F. Ganglioside glycosyltransferases organize in distinct multienzyme complexes in CHO-K1 cells (2003), J. Biol. Chem., 278, 40262-40271.
[Vadaie 2004] Vadaie, N.; Jarvis, D.L. Molecular cloning and functional characterization of a lepidopteran insect beta4-N-acetylgalactosaminyltransferase with broad substrate specificity, a functional role in glycoprotein biosynthesis, and a potential functional role in glycolipid biosynthesis (2004), J. Biol. Chem., 279, 33501-33518.
[Kawar 2005] Kawar, Z.S.; Haslam, S.M.; Morris, H.R.; Dell, A.; Cummings, R.D. Novel poly-GalNAcbeta1-4GlcNAc (LacdiNAc) and fucosylated poly-LacdiNAc N-glycans from mammalian cells expressing beta1,4-N-acetylgalactosaminyltransferase and alpha1,3-fucosyltransferase (2005), J. Biol. Chem., 280, 12810-12819.
[Wendeler 2003] Wendeler, M.; Reilaender, H.; Hoernschemeyer, J.; Schwarzmann, G.; Kolter, T.; Sandhoff, K. Recombinant ganglioside GM2 synthase-expression in insect cells and enzyme assay (2003), Methods Enzymol., 363, 476-489.
[Sasaki 2007] Sasaki, N.; Yoshida, H.; Fuwa, T.J.; Kinoshita-Toyoda, A.; Toyoda, H.; Hirabayashi, Y.; Ishida, H.; Ueda, R.; Nishihara, S. Drosophila beta1,4-N-acetylgalactosaminyltransferase-A synthesizes the LacdiNAc structures on several glycoproteins and glycosphingolipids (2007), Biochem. Biophys. Res. Commun., 354, 522-527.
[Haines 2007] Haines, N.; Stewart, B.A. Functional roles for beta1,4-N-acetylgalactosaminyltransferase-A in Drosophila larval neurons and muscles (2007), Genetics, 175, 671-679.
[Ramakrishnan 2007] Ramakrishnan, B.; Qasba, P.K. Role of a single amino acid in the evolution of glycans of invertebrates and vertebrates (2007), J. Mol. Biol., 365, 570-576.
[Jacques 2006] Jacques, S.; Rich, J.R.; Ling, C.; Bundle, D.R. Chemo-enzymatic synthesis of GM3 and GM2 gangliosides containing a truncated ceramide functionalized for glycoconjugate synthesis and solid phase applications (2006), Org. Biomol. Chem., 4, 142-154.
[Martinez 2007] Martinez, C.; Hofmann, T.J.; Marino, R.; Dominici, M.; Horwitz, E.M. Human bone marrow mesenchymal stromal cells express the neural ganglioside GD2: a novel surface marker for the identification of MSCs (2007), Blood, 109, 4245-4248.
[Wang 2008] Wang, H.R.; Hsieh, C.Y.; Twu, Y.C.; Yu, L.C. Expression of the human Sda beta-1,4-N-acetylgalactosaminyltransferase II gene is dependent on the promoter methylation status (2008), Glycobiology, 18, 104-113.
[Furukawa 2008] Furukawa, K.; Aixinjueluo, W.; Kasama, T.; Ohkawa, Y.; Yoshihara, M.; Ohmi, Y.; Tajima, O.; Suzumura, A.; Kittaka, D.; Furukawa, K. Disruption of GM2/GD2 synthase gene resulted in overt expression of 9-O-acetyl GD3 irrespective of Tis21 (2008), J. Neurochem., 105, 1057-1066.
[Ootsuka 2008] Ootsuka, S.; Asami, S.; Sasaki, T.; Yoshida, Y.; Nemoto, N.; Shichino, H.; Chin, M.; Mugishima, H.; Suzuki, T. Useful markers for detecting minimal residual disease in cases of neuroblastoma (2008), Biol. Pharm. Bull., 31, 1071-1074.
[Prinetti 2010] Prinetti, A.; Aureli, M.; Illuzzi, G.; Prioni, S.; Nocco, V.; Scandroglio, F.; Gagliano, N.; Tredici, G.; Rodriguez-Menendez, V.; Chigorno, V.; Sonnino, S. GM3 synthase overexpression results in reduced cell motility and in caveolin-1 upregulation in human ovarian carcinoma cells (2010), Glycobiology, 20, 62-77.
[Li 2008] Li, H.; Turley, S.D.; Liu, B.; Repa, J.J.; Dietschy, J.M. GM2/GD2 and GM3 gangliosides have no effect on cellular cholesterol pools or turnover in normal or NPC1 mice (2008), J. Lipid Res., 49, 1816-1828.
[Chen 2010] Chen, L.C.; Brown, A.B.; Cheung, I.Y.; Cheung, N.K.; Kris, M.G.; Krug, L.M. Analysis of GD2/GM2 synthase mRNA as a biomarker for small cell lung cancer (2010), Lung Cancer, 67, 216-220.
[Ohmi 2009] Ohmi, Y.; Tajima, O.; Ohkawa, Y.; Mori, A.; Sugiura, Y.; Furukawa, K.; Furukawa, K. Gangliosides play pivotal roles in the regulation of complement systems and in the maintenance of integrity in nerve tissues (2009), Proc. Natl. Acad. Sci. USA, 106, 22405-22410.
[Song 2011] Song, N.; Kim, S.J.; Kwon, H.Y.; Son, S.W.; Kim, K.S.; Ahn, H.B.; Lee, Y.C. Transcriptional activation of human GM3 synthase (hST3Gal V) gene by valproic acid in ARPE-19 human retinal pigment epithelial cells (2011), BMB Rep., 44, 405-409.
[Suzuki 2011] Suzuki, Y.; Yanagisawa, M.; Ariga, T.; Yu, R.K. Histone acetylation-mediated glycosyltransferase gene regulation in mouse brain during development (2011), J. Neurochem., 116, 874-880.
[Liu 2010] Liu, Y.; Yan, S.; Wondimu, A.; Bob, D.; Weiss, M.; Sliwinski, K.; Villar, J.; Notario, V.; Sutherland, M.; Colberg-Poley, A.M.; Ladisch, S. Ganglioside synthase knockout in oncogene-transformed fibroblasts depletes gangliosides and impairs tumor growth (2010), Oncogene, 29, 3297-3306.
[Miyata 2014] Miyata, M.; Ichihara, M.; Tajima, O.; Sobue, S.; Kambe, M.; Sugiura, K.; Furukawa, K.; Furukawa, K. UVB-irradiated keratinocytes induce melanoma-associated ganglioside GD3 synthase gene in melanocytes via secretion of tumor necrosis factor alpha and interleukin 6 (2014), Biochem. Biophys. Res. Commun., 445, 504-510.
[Harlalka 2013] Harlalka, G.V.; Lehman, A.; Chioza, B.; Baple, E.L.; Maroofian, R.; Cross, H.; Sreekantan-Nair, A.; Priestman, D.A.; Al-Turki, S.; McEntagart, M.E.; Proukakis, C.; Royle, L.; Kozak, R.P.; Bastaki, L.; Patton, M.; Wagner, K.; Coblentz, R.; Price, J.; Mezei, M.; Schlade-Bartusiak, K.; Platt, F.M.; Hurle, M.E.; Crosby, A.H. Mutations in B4GALNT1 (GM2 synthase) underlie a new disorder of ganglioside biosynthesis (2013), Brain, 136, 3618-3624.
[Kreutz 2013] Kreutz, F.; dos Santos Petry, F.; Camassola, M.; Schein, V.; Guma, F.C.; Nardi, N.B.; Trindade, V.M. Alterations of membrane lipids and in gene expression of ganglioside metabolism in different brain structures in a mouse model of mucopolysaccharidosis type I (MPS I) (2013), Gene, 527, 109-114.
[Klein 1987b] Klein, D.; Pohlentz, G.; Schwarzmann, G.; Sandhoff, K. Substrate specificity of GM2 and GD3 synthase of Golgi vesicles derived from rat liver (1987), Eur. J. Biochem., 167, 417-424 .
[Pohlentz 1988b] Pohlentz, G.; Klein, D.; Schwarzmann, G.; Schmitz, D.; Sandhoff, K. Both GA2, GM2, and GD2 synthases and GM1b, GD1a, and GT1b synthases are single enzymes in Golgi vesicles from rat liver (1988), Proc. Natl. Acad. Sci. USA, 85, 7044-7048 .
[Chumpen Ramirez 2017] Chumpen Ramirez, S.; Ruggiero, F.M.; Daniotti, J.L.; Valdez Taubas, J. Ganglioside glycosyltransferases are S-acylated at conserved cysteine residues involved in homodimerisation (2017), Biochem. J., 474, 2803-2816 .